2-(4-Chloro-3,5-dimethylphenoxy)-N-(2-phenyl-2H-benzotriazol-5-yl)-acetamide
KEGG compound C11561

Properties:
- Formula: C22H19ClN4O2
- Exact mass: 406.1197
- Mol weight: 406.86

Cross-references:
- PubChem: 13726
- ChEBI: 968
- NIKKAJI: J1.679.142C
